GALK1: innate immunity interactions
Curated in InnateDB. Organism: Homo sapiens.

APP physically associates with GALK1 (physical association). protein array, PMID 21832049